Equation: 5,12-dihydroxanthommatin + NAD(+) = xanthommatin + NADH + H(+)
Left side:
- 5,12-dihydroxanthommatin [5,12-dihydroxanthommatin(1−)]: CHEBI:57710; formula C20H14N3O8, charge -1; SMILES [NH3+]C(CC(=O)c1cccc2c1Nc1c(cc(O)c3nc(C(=O)[O-])cc(O)c13)O2)C(=O)[O-]
- NAD(+) [NAD(1−)]: CHEBI:57540; formula C21H26N7O14P2, charge -1; SMILES NC(=O)c1ccc[n+]([C@@H]2O[C@H](COP(=O)([O-])OP(=O)([O-])OC[C@H]3O[C@@H](n4cnc5c(N)ncnc54)[C@H](O)[C@@H]3O)[C@@H](O)[C@H]2O)c1
Right side:
- xanthommatin [xanthommatin(1−)]: CHEBI:57808; formula C20H12N3O8, charge -1; SMILES [NH3+]C(CC(=O)c1cccc2oc3cc(=O)c4nc(C(=O)[O-])cc(O)c4c-3nc12)C(=O)[O-]
- NADH [NADH(2−)]: CHEBI:57945; formula C21H27N7O14P2, charge -2; SMILES NC(=O)C1=CN([C@@H]2O[C@H](COP(=O)([O-])OP(=O)([O-])OC[C@H]3O[C@@H](n4cnc5c(N)ncnc54)[C@H](O)[C@@H]3O)[C@@H](O)[C@H]2O)C=CC1
- H(+) [hydron]: CHEBI:15378; formula H, charge 1; SMILES [H+]
Reaction SMILES (left to right): [NH3+]C(CC(=O)C1=CC=CC2=C1NC1=C(C=C(O)C3=C1C(O)=CC(C(=O)[O-])=N3)O2)C(=O)[O-].NC(=O)C1=CC=C[N+]([C@@H]2O[C@H](COP(=O)([O-])OP(=O)([O-])OC[C@H]3O[C@@H](N4C=NC5=C4N=CN=C5N)[C@H](O)[C@@H]3O)[C@@H](O)[C@H]2O)=C1>>[NH3+]C(CC(=O)C1=C2/N=C3\C(=CC(=O)C4=C3C(O)=CC(C(=O)[O-])=N4)OC2=CC=C1)C(=O)[O-].NC(=O)C1=CN([C@@H]2O[C@H](COP(=O)([O-])OP(=O)([O-])OC[C@H]3O[C@@H](N4C=NC5=C4N=CN=C5N)[C@H](O)[C@@H]3O)[C@@H](O)[C@H]2O)C=CC1.[H+]
Status: approved, chemically balanced.

Enzyme classification: EC 1.3.1.41, xanthommatin reductase
Gene Ontology function: GO:0050399 xanthommatin reductase activity
Cross-references: MetaCyc XANTHOMMATIN-REDUCTASE-RXN; KEGG R03787
Comment: Published in: Santoro, P. and Parisi, G. A new enzyme from Drosophila melanogaster - in vitro conversion of xanthommatin into its dihydroform by means of xanthommatin reductase. J. Exp. Zool. 239 (1986) 169–173.
Rhea entry RHEA:13417.
